1-methylimidazole-4-acetaldehyde (Homo sapiens): relations recorded in Recon X
These relations were computed from reaction records, so a cited paper may support only one of the underlying steps.

1-methylimidazole-4-acetaldehyde is produced from N(tele)-methylhistaminium [PMID 8920635, 9653080, 12072962, 15035803].
1-methylimidazole-4-acetaldehyde is used to produce 1-methyl-4-imidazoleacetic acid [PMID 10344773].